Organism: Campylobacter jejuni subsp. jejuni serotype O:6 (strain 81116 / NCTC 11828)

Member: Acyl carrier protein, gene acpP (C8J_0416), UniProt A8FKM8
  Location: Cytoplasm
  Function: Carrier of the growing fatty acid chain in fatty acid biosynthesis.
  Evidence for the pathway: by sequence model
Member: Beta-ketoacyl-[acyl-carrier-protein] synthase III, gene fabH (C8J_0305), UniProt A8FKB7, EC 2.3.1.180
  malonyl-[ACP] + acetyl-CoA + H(+) = 3-oxobutanoyl-[ACP] + CO2 + CoA [RHEA:12080]
  Location: Cytoplasm
  Function: Catalyzes the condensation reaction of fatty acid synthesis by the addition to an acyl acceptor of two carbons from malonyl-ACP. Catalyzes the first condensation reaction which initiates fatty acid synthesis and may therefore play a role in governing the total rate of fatty acid production. Possesses both acetoacetyl-ACP synthase and acetyl transacylase activities. Its substrate specificity determines the biosynthesis of branched-chain and/or straight-chain of fatty acids.
  Evidence for the pathway: by sequence model

Pathway: fatty acid biosynthesis (lipid metabolism) in Campylobacter jejuni subsp. jejuni serotype O:6 (strain 81116 / NCTC 11828).
